Ortholog: heterogeneous nuclear ribonucleoprotein A2/B1
KEGG ortholog K13158
Symbol: HNRNPA2B1

## Pathways
  Amyotrophic lateral sclerosis (map05014)

## Diseases
  Oculopharyngeal muscular dystrophy (H00704)
  Inclusion body myopathy with Paget disease of bone and frontotemporal dementia (H02031)

## Functional classification
  KEGG Orthology (KO) > Brite Hierarchies > Protein families: genetic information processing > Messenger RNA biogenesis
  KEGG Orthology (KO) > Brite Hierarchies > Protein families: genetic information processing > Spliceosome
  KEGG Orthology (KO) > Brite Hierarchies > Protein families: signaling and cellular processes > Exosome
  Messenger RNA biogenesis > Eukaryotic type > mRNA surveillance and transport factors > Factors involved in mRNA localization > Trans-acting binding proteins
  Spliceosome > Other splicing related proteins > Spliceosome associated proteins (SAPs) > hnRNP proteins
  Exosome > Exosomal proteins > Exosomal proteins of haemopoietic cells  (B-cell, T-cell, DC-cell, reticulocyte, and mast cell)
  Exosome > Exosomal proteins > Exosomal proteins of colorectal cancer cells

## Genes in model organisms
  Homo sapiens (human): HNRNPA2B1
  Mus musculus (house mouse): Hnrnpa2b1
  Rattus norvegicus (rat): Hnrnpa2b1

## References
  Villarroya-Beltri C et al. Sumoylated hnRNPA2B1 controls the sorting of miRNAs into exosomes through binding to specific motifs. Nat Commun 4:2980 (2013) doi:10.1038/ncomms3980
  Burd CG et al. Primary structures of the heterogeneous nuclear ribonucleoprotein A2, B1, and C2 proteins: a diversity of RNA binding proteins is generated by small peptide inserts. Proc Natl Acad Sci U S A 86:9788-92 (1989) PMID:2557628
